A lipid-related gene of Rattus norvegicus (LIPID MAPS Proteome Database).

Summary: plasma membrane Ca(2+) sensor in synaptic exocytosis complementary to vesicular synaptotagmins [RGD, Feb 2006]
Similarity: Contains 2 C2 domains
Similarity: Contains C2 domains
GO function: calcium-dependent phospholipid binding (IDA); calcium ion binding (IMP); clathrin binding (IDA); syntaxin binding (IDA); transporter activity (IEA)
GO process: detection of calcium ion (IC); exocytosis (IEA); positive regulation of calcium ion-dependent exocytosis (IDA); regulation of calcium ion-dependent exocytosis (IMP); regulation of insulin secretion (IMP)
GO component: dense core granule (IDA); plasma membrane (IDA); synaptic vesicle (IEA)
Domains: C2 domain; Synaptotagmin; Synaptotagmin7

Name of this entry: Syt7, synaptotagmin VII (Rattus norvegicus).